tremolite
Homo sapiens, Comparative Toxicogenomics Database, MeSH C005846

Tremolite results in decreased expression of protein:
- CDC42 (PMID 22578742)

Tremolite results in increased expression of protein:
- VEGFA (PMID 22578742)

Interactions in context:
- tremolite results in decreased expression of and affects the localization of CTNNB1 protein (PMID 22578742)

Effects on cell and tissue processes:
- tremolite results in increased positive regulation of apoptotic process, in Pulmonary Alveoli, Epithelial Cells, Cell Line, Tumor (PMID 22578742)
- tremolite results in decreased positive regulation of cell migration, in Pulmonary Alveoli, Epithelial Cells, Cell Line, Tumor (PMID 22578742)
- tremolite results in decreased positive regulation of cell population proliferation, in Pulmonary Alveoli, Epithelial Cells, Cell Line, Tumor (PMID 22578742)
- tremolite results in decreased positive regulation of mitotic nuclear division, in Pulmonary Alveoli, Epithelial Cells, Cell Line, Tumor (PMID 22578742)
- tremolite results in increased positive regulation of necrotic cell death, in Pulmonary Alveoli, Epithelial Cells, Cell Line, Tumor (PMID 22578742)
- tremolite affects regulation of actin cytoskeleton organization, in Pulmonary Alveoli, Epithelial Cells, Cell Line, Tumor (PMID 22578742)
